Pathway: LPS lipid A biosynthesis
Organism: Haemophilus influenzae (strain 86-028NP)

Class: Bacterial outer membrane biogenesis

Member: Bifunctional protein GlmU, gene glmU (NTHI0762), UniProt Q4QMS5, EC 2.7.7.23, 2.3.1.157
  alpha-D-glucosamine 1-phosphate + acetyl-CoA = N-acetyl-alpha-D-glucosamine 1-phosphate + CoA + H(+) [RHEA:13725]
  N-acetyl-alpha-D-glucosamine 1-phosphate + UTP + H(+) = UDP-N-acetyl-alpha-D-glucosamine + diphosphate [RHEA:13509]
  Cofactors: Mg(2+)
  Location: Cytoplasm
  Function: Catalyzes the last two sequential reactions in the de novo biosynthetic pathway for UDP-N-acetylglucosamine (UDP-GlcNAc). The C-terminal domain catalyzes the transfer of acetyl group from acetyl coenzyme A to glucosamine-1-phosphate (GlcN-1-P) to produce N-acetylglucosamine-1-phosphate (GlcNAc-1-P), which is converted into UDP-GlcNAc by the transfer of uridine 5-monophosphate (from uridine 5-triphosphate), a reaction catalyzed by the N-terminal domain.
  Evidence for the pathway: by sequence model
Member: Lipid-A-disaccharide synthase, gene lpxB (NTHI1220), UniProt Q4QLM6, EC 2.4.1.182
  a lipid X + a UDP-2-N,3-O-bis[(3R)-3-hydroxyacyl]-alpha-D-glucosamine = a lipid A disaccharide + UDP + H(+) [RHEA:67828]
  Evidence for the pathway: by sequence model
Member: UDP-3-O-acylglucosamine N-acyltransferase, gene lpxD (NTHI1082), UniProt Q4QLZ4, EC 2.3.1.191
  a UDP-3-O-[(3R)-3-hydroxyacyl]-alpha-D-glucosamine + a (3R)-hydroxyacyl-[ACP] = a UDP-2-N,3-O-bis[(3R)-3-hydroxyacyl]-alpha-D-glucosamine + holo-[ACP] + H(+) [RHEA:53836]
  Function: Catalyzes the N-acylation of UDP-3-O-acylglucosamine using 3-hydroxyacyl-ACP as the acyl donor. Is involved in the biosynthesis of lipid A, a phosphorylated glycolipid that anchors the lipopolysaccharide to the outer membrane of the cell.
  Evidence for the pathway: by sequence model
